iberogast
Homo sapiens, Comparative Toxicogenomics Database, MeSH C039964

Interactions in context:
- iberogast inhibits the reaction [Lipopolysaccharides results in increased secretion of TNF protein] (PMID 19196500)
